Curated chemical-gene interactions, Comparative Toxicogenomics Database
Organism: Homo sapiens

The compound results in decreased expression of mRNA:
- PNPLA6 (PMID 20380879)

The compound results in decreased expression of protein:
- PNPLA6 (PMID 20380879)

Interactions in context:
- the compound inhibits the reaction [geraniol results in increased secretion of GCG protein] (PMID 29070885)
- the compound inhibits the reaction [methylmercuric chloride results in increased expression of PTGS2 protein] (PMID 28958600)

Effects on cell and tissue processes:
- the compound results in decreased activation of adenylate cyclase activity, in Hepatocytes, Cell Line, Tumor (PMID 25513961)
- the compound inhibits the reaction [[Tetradecanoylphorbol Acetate co-treated with Cholera Toxin co-treated with 1-Methyl-3-isobutylxanthine] results in increased cAMP metabolic process], in Foreskin, Melanocytes, Cells, Cultured (PMID 29179997)
- the compound inhibits the reaction [[[Tetradecanoylphorbol Acetate co-treated with Cholera Toxin co-treated with 1-Methyl-3-isobutylxanthine] results in increased cAMP metabolic process] which results in increased abundance of Cyclic AMP], in Foreskin, Melanocytes, Cells, Cultured (PMID 29179997)
- the compound inhibits the reaction [Clodronic Acid results in decreased cell population proliferation], in Thyroid Gland, Cell Line, Tumor (PMID 19448140)
- the compound inhibits the reaction [Cannabidiol inhibits the reaction [[[TNF protein co-treated with IFNG protein] affects macromolecule localization] which affects the localization of Dextrans]], in Caco-2 Cells (PMID 31054246)
- the compound inhibits the reaction [palmidrol inhibits the reaction [[[TNF protein co-treated with IFNG protein] affects macromolecule localization] which affects the localization of Dextrans]], in Caco-2 Cells (PMID 31054246)
- the compound inhibits the reaction [geraniol results in increased positive regulation of adenylate cyclase activity], in Colon, Enteroendocrine Cells, Cell Line, Tumor (PMID 29070885)
- the compound inhibits the reaction [citronellal results in increased positive regulation of calcium ion import across plasma membrane], in Hepatocytes, Cell Line, Tumor (PMID 25513961)

Compound: 9-(tetrahydro-2-furyl)-adenine (MeSH C017759)
